ItgaD+Itgb2
Organism: Mus musculus

Receptors in cell-cell communication lists:
1. Vcam1 (Vascular cell adhesion protein 1): listed by Baccin 2020; membrane ligand; curators' verdict: correct; PMID 16988024